Recon 2: Xenobiotics metabolism
Organism: Homo sapiens
25 reactions and 28 genes.

reaction | equation | compartment | EC | gene rule | PMID
RN0020C: RN0020 | O2 + H+ + NADPH + Benzpyrene -> H2O + NADP+ + Benzo[a]pyrene-2,3-oxide | cytosol | 1.14.14.1 | - | - Closed in the default model.
RN0021C: RN0021 | H2O + Benzo[a]pyrene-2,3-oxide -> Benzo[a]pyrene-2,3-diol | cytosol | 3.3.2.9 | EPHX2 | - Closed in the default model.
RN0020R: RN0020 | O2 + H+ + NADPH + Benzpyrene -> H2O + NADP+ + Benzo[a]pyrene-2,3-oxide | endoplasmic reticulum | 1.14.14.1 | (CYP1A1) or (CYP1A2) or (CYP2E1) or (CYP3A4) or (CYP2C8) or (CYP2D6) or (CYP2A6) or (CYP19A1) or (CYP2C9) or (CYP4B1) or (CYP2B6) or (CYP3A5) or (CYP2A7) or (CYP3A7) or (CYP2F1) or (CYP2C18) or (CYP2J2) or (CYP4F8) or (CYP1B1) or (CYP2A13) or (CYP4Z1) or (CYP4X1) or (CYP2S1) or (CYP3A43) or (CYP4F11) or (CYP4F12) | - Closed in the default model.
RN0021R: RN0021 | H2O + Benzo[a]pyrene-2,3-oxide -> 2 H+ + Benzo[a]pyrene-2,3-diol | endoplasmic reticulum | 3.3.2.9 | EPHX1 | - Closed in the default model.
RN0021X: RN0021 | H2O + Benzo[a]pyrene-2,3-oxide -> 2 H+ + Benzo[a]pyrene-2,3-diol | peroxisome | 3.3.2.9 | EPHX2 | - Closed in the default model.
RN0022C: RN0022 | H2O + Benzo[a]pyrene-4,5-oxide -> Benzo[a]pyrene-4,5-diol | cytosol | 3.3.2.9 | EPHX2 | - Closed in the default model.
RN0022R: RN0022 | H2O + Benzo[a]pyrene-4,5-oxide -> 2 H+ + Benzo[a]pyrene-4,5-diol | endoplasmic reticulum | 3.3.2.9 | EPHX1 | - Closed in the default model.
RN0022X: RN0022 | H2O + Benzo[a]pyrene-4,5-oxide -> 2 H+ + Benzo[a]pyrene-4,5-diol | peroxisome | 3.3.2.9 | EPHX2 | - Closed in the default model.
RN0023C: RN0023 | H2O + Benzo[a]pyrene-9,10-oxide -> Benzo[a]pyrene-9,10-diol | cytosol | 3.3.2.9 | EPHX2 | - Closed in the default model.
RN0023R: RN0023 | H2O + Benzo[a]pyrene-9,10-oxide -> 2 H+ + Benzo[a]pyrene-9,10-diol | endoplasmic reticulum | 3.3.2.9 | EPHX1 | - Closed in the default model.
RN0023X: RN0023 | H2O + Benzo[a]pyrene-9,10-oxide -> 2 H+ + Benzo[a]pyrene-9,10-diol | peroxisome | 3.3.2.9 | EPHX2 | - Closed in the default model.
RN0027C: RN0027 | O2 + 3 H+ + NADPH + 7,12-Dimethylbenz[a]anthracene -> H2O + NADP+ + 7,12-Dimethylbenz[a]anthracene-3,4-oxide | cytosol | 1.14.14.1 | - | - Closed in the default model.
RN0028C: RN0028 | H2O + 7,12-Dimethylbenz[a]anthracene-3,4-oxide -> 7,12-Dimethylbenz[a]anthracene-3,4-diol | cytosol | 3.3.2.9 | EPHX2 | - Closed in the default model.
RN0029C: RN0029 | O2 + NADPH + 7,12-Dimethylbenz[a]anthracene-3,4-diol -> H2O + H+ + NADP+ + 7,12-Dimethylbenz[a]anthracene-3,4-diol-1,2-epoxide | cytosol | 1.14.14.1 | - | - Closed in the default model.
RN0027R: RN0027 | O2 + 3 H+ + NADPH + 7,12-Dimethylbenz[a]anthracene -> H2O + NADP+ + 7,12-Dimethylbenz[a]anthracene-3,4-oxide | endoplasmic reticulum | 1.14.14.1 | (CYP1A1) or (CYP1A2) or (CYP2E1) or (CYP3A4) or (CYP2C8) or (CYP2D6) or (CYP2A6) or (CYP19A1) or (CYP2C9) or (CYP4B1) or (CYP2B6) or (CYP3A5) or (CYP2A7) or (CYP3A7) or (CYP2F1) or (CYP2C18) or (CYP2J2) or (CYP4F8) or (CYP1B1) or (CYP2A13) or (CYP4Z1) or (CYP4X1) or (CYP2S1) or (CYP3A43) or (CYP4F11) or (CYP4F12) | - Closed in the default model.
RN0028R: RN0028 | H2O + 7,12-Dimethylbenz[a]anthracene-3,4-oxide -> 7,12-Dimethylbenz[a]anthracene-3,4-diol | endoplasmic reticulum | 3.3.2.9 | EPHX1 | - Closed in the default model.
RN0029R: RN0029 | O2 + NADPH + 7,12-Dimethylbenz[a]anthracene-3,4-diol -> H2O + H+ + NADP+ + 7,12-Dimethylbenz[a]anthracene-3,4-diol-1,2-epoxide | endoplasmic reticulum | 1.14.14.1 | (CYP1A1) or (CYP1A2) or (CYP2E1) or (CYP3A4) or (CYP2C8) or (CYP2D6) or (CYP2A6) or (CYP19A1) or (CYP2C9) or (CYP4B1) or (CYP2B6) or (CYP3A5) or (CYP2A7) or (CYP3A7) or (CYP2F1) or (CYP2C18) or (CYP2J2) or (CYP4F8) or (CYP1B1) or (CYP2A13) or (CYP4Z1) or (CYP4X1) or (CYP2S1) or (CYP3A43) or (CYP4F11) or (CYP4F12) | - Closed in the default model.
RN0028X: RN0028 | H2O + 7,12-Dimethylbenz[a]anthracene-3,4-oxide -> 7,12-Dimethylbenz[a]anthracene-3,4-diol | peroxisome | 3.3.2.9 | EPHX2 | - Closed in the default model.
RN0030C: RN0030 | O2 + 3 H+ + NADPH + Dibenzo[a,l]pyrene -> H2O + NADP+ + Dibenzo[a,l]pyrene-11,12-epoxide | cytosol | 1.14.14.1 | - | - Closed in the default model.
RN0031C: RN0031 | H2O + Dibenzo[a,l]pyrene-11,12-epoxide -> Dibenzo[a,l]pyrene-11,12-diol | cytosol | 3.3.2.9 | EPHX2 | - Closed in the default model.
RN0032C: RN0032 | O2 + NADPH + Dibenzo[a,l]pyrene-11,12-diol -> H2O + H+ + NADP+ + Dibenzo[a,l]pyrene-11,12-diol-13,14-epoxide | cytosol | 1.14.14.1 | - | - Closed in the default model.
RN0030R: RN0030 | O2 + 3 H+ + NADPH + Dibenzo[a,l]pyrene -> H2O + NADP+ + Dibenzo[a,l]pyrene-11,12-epoxide | endoplasmic reticulum | 1.14.14.1 | (CYP1A1) or (CYP1A2) or (CYP2E1) or (CYP3A4) or (CYP2C8) or (CYP2D6) or (CYP2A6) or (CYP19A1) or (CYP2C9) or (CYP4B1) or (CYP2B6) or (CYP3A5) or (CYP2A7) or (CYP3A7) or (CYP2F1) or (CYP2C18) or (CYP2J2) or (CYP4F8) or (CYP1B1) or (CYP2A13) or (CYP4Z1) or (CYP4X1) or (CYP2S1) or (CYP3A43) or (CYP4F11) or (CYP4F12) | - Closed in the default model.
RN0031R: RN0031 | H2O + Dibenzo[a,l]pyrene-11,12-epoxide -> Dibenzo[a,l]pyrene-11,12-diol | endoplasmic reticulum | 3.3.2.9 | EPHX1 | - Closed in the default model.
RN0032R: RN0032 | O2 + NADPH + Dibenzo[a,l]pyrene-11,12-diol -> H2O + H+ + NADP+ + Dibenzo[a,l]pyrene-11,12-diol-13,14-epoxide | endoplasmic reticulum | 1.14.14.1 | (CYP1A1) or (CYP1A2) or (CYP2E1) or (CYP3A4) or (CYP2C8) or (CYP2D6) or (CYP2A6) or (CYP19A1) or (CYP2C9) or (CYP4B1) or (CYP2B6) or (CYP3A5) or (CYP2A7) or (CYP3A7) or (CYP2F1) or (CYP2C18) or (CYP2J2) or (CYP4F8) or (CYP1B1) or (CYP2A13) or (CYP4Z1) or (CYP4X1) or (CYP2S1) or (CYP3A43) or (CYP4F11) or (CYP4F12) | - Closed in the default model.
RN0031X: RN0031 | H2O + Dibenzo[a,l]pyrene-11,12-epoxide -> Dibenzo[a,l]pyrene-11,12-diol | peroxisome | 3.3.2.9 | EPHX2 | - Closed in the default model.

Genes: CYP1A1, CYP1A2, CYP2E1, CYP3A4, CYP2C8, CYP2D6, CYP2A6, CYP19A1, CYP2C9, CYP4B1, CYP2B6, CYP3A5, CYP2A7, CYP3A7, CYP2F1, CYP2C18, CYP2J2, CYP4F8, CYP1B1, CYP2A13, CYP4Z1, CYP4X1, CYP2S1, CYP3A43, CYP4F11, CYP4F12, EPHX2, EPHX1